a [glycerolipid]-(11Z,14Z)-icosa-11,14-dienoate (cpd32445) in ModelSEED biochemistry

formula C20H35OR, charge 0; SMILES *C(=O)CCCCCCCCC/C=C\C/C=C\CCCCC

Synonyms: a [glycerolipid]-(11Z,14Z)-icosadienoate; an (11Z,14Z)-icosadienoyl-containing glycerolipid

MetaCyc CPD-17351; ChEBI 88252

Formed in:
- H+ + RH + (11Z,14Z)-Icosadienoyl-CoA <=> CoA + a [glycerolipid]-(11Z,14Z)-icosa-11,14-dienoate (rxn48367)
Consumed in:
- O2 + 2 H+ + 2 FERROCYTOCHROME-B5 + a [glycerolipid]-(11Z,14Z)-icosa-11,14-dienoate <=> 2 H2O + 2 FERRICYTOCHROME-B5 + CPD-17283 (rxn46128, EC 1.14.19.4)
- O2 + 2 H+ + a [glycerolipid]-(11Z,14Z)-icosa-11,14-dienoate + 2 Fe(II)-[cytochrome b5] <=> 2 H2O + CPD-17283 + 2 Fe(III)-[cytochrome b5] (rxn52349)